MNXR199662: reaction in the MetaNetX namespace

Reaction: N-Demethyl-desepoxyansamitocin P-3 (MNXM12388) + H(+) (MNXM1) + O2 (MNXM735438) + NADPH (MNXM738702) = NADP(+) (MNXM5) + N-Demethylansamitocin P-3 (MNXM8917) + H2O (WATER)
Mass and charge balanced.
Compounds:
- N-Demethyl-desepoxyansamitocin P-3 (MNXM12388; chebi:138882), C31H41ClN2O8, charge 0, SMILES COC1=CC2=CC(=C1Cl)NC(=O)C[C@H](OC(=O)C(C)C)/C(C)=C/[C@H](C)[C@@H]1C[C@@](O)(NC(=O)O1)[C@H](OC)/C=C/C=C(\C)C2
- H(+) (MNXM1; mnx:PROTON), H, charge 1, SMILES [H+]
- O2 (MNXM735438; chebi:15379), O2, charge 0, SMILES O=O
- NADPH (MNXM738702; chebi:57783), C21H26N7O17P3, charge -4, SMILES NC(=O)C1=CN([C@@H]2O[C@H](COP(=O)([O-])OP(=O)([O-])OC[C@H]3O[C@@H](N4C=NC5=C4N=CN=C5N)[C@H](OP(=O)([O-])[O-])[C@@H]3O)[C@@H](O)[C@H]2O)C=CC1
- NADP(+) (MNXM5; chebi:58349), C21H25N7O17P3, charge -3, SMILES NC(=O)C1=CC=C[N+]([C@@H]2O[C@H](COP(=O)([O-])OP(=O)([O-])OC[C@H]3O[C@@H](N4C=NC5=C4N=CN=C5N)[C@H](OP(=O)([O-])[O-])[C@@H]3O)[C@@H](O)[C@H]2O)=C1
- N-Demethylansamitocin P-3 (MNXM8917; chebi:138857), C31H41ClN2O9, charge 0, SMILES COC1=CC2=CC(=C1Cl)NC(=O)C[C@H](OC(=O)C(C)C)[C@]1(C)O[C@H]1[C@H](C)[C@@H]1C[C@@](O)(NC(=O)O1)[C@H](OC)/C=C/C=C(\C)C2
- H2O (WATER; mnx:WATER), H2O, charge 0, SMILES [H]O[H]

The same reaction in each source database:
- MetaCyc RXN-22938: N-demethyl--4,5-desepoxy-ansamitocin P-3 + dioxygen + NADPH + H+ => N-demethylansamitocin P-3 + H2O + NADP+
